Organism: Tolumonas auensis DSM 9187
Source: RegPrecise 3
Regulator type: RNA regulatory element
Size: 9 genes in 2 operons
Method: comparative genomics reconstruction; positions are relative to the first gene's start codon

Regulated operons:
Operon thiM-thiE-thiD
  Element: TTAACCGTGACCGGG... at -142 (score 64.1)
  thiM (Tola_0219): Hydroxyethylthiazole kinase (EC 2.7.1.50)
  thiE (Tola_0218): Thiamin-phosphate pyrophosphorylase (EC 2.5.1.3)
  thiD (Tola_0217): Phosphomethylpyrimidine kinase (EC 2.7.4.7)
Operon thiC-thiE-thiF-thiS-thiG-thiH
  Element: TTCACTTGTCGGAGT... at -202 (score 72.9)
  thiC (Tola_1074): Thiamin biosynthesis protein ThiC
  thiE (Tola_1075): thiamine-phosphate pyrophosphorylase
  thiF (Tola_1076): Sulfur carrier protein adenylyltransferase ThiF
  thiS (Tola_1077): Sulfur carrier protein ThiS
  thiG (Tola_1078): Thiazole biosynthesis protein ThiG
  thiH (Tola_1079): Thiazole biosynthesis protein ThiH

Regulon: TPP regulon
Biological process: Thiamine biosynthesis
Effector: Thiamine pyrophosphate
Regulator family: RF00059
Regulog: TPP - Psychromonadaceae/Aeromonadales
